Reaction: phenylacetylglycine [side 1] = phenylacetylglycine [side 2]
Mass and charge balanced. Transport between compartments.

The same reaction in each source database:
- BiGG: Phenylacetylglycine [model boundary] = Phenylacetylglycine [extracellular]
- BiGG: Phenylacetylglycine [extracellular] = Phenylacetylglycine [cytosol]
- BiGG: Phenylacetylglycine [cytosol] = Phenylacetylglycine [mitochondrion]
- VMH: Phenylacetylglycine [cytosol] => Phenylacetylglycine [extracellular]
- VMH: Phenylacetylglycine [mitochondrion] => Phenylacetylglycine [cytosol]

Names: Exchange of Phenylacetylglycine; Transport of Phenylacetylglycine, Extracellular; Secretion of Phenylacetylglycine; Transport of Phenylacetylglycine, Mitochondrial

Source identifiers: BiGG EX_phacgly_e, BiGG EX_pheacgly_e, BiGG PHACGLYt, BiGG PHEACGLYsec, BiGG PHEACGLYtm, VMH HMR_8798, VMH PHACGLYt, VMH PHEACGLYsec, VMH PHEACGLYtm
MetaNetX MNXR157011
